Reaction: 10methyl stearyoyl-ACP + sn-glycerol 3-phosphate = ACP + 1-Acyl-sn-glycerol 3-phosphate (branched C19:0)
Not balanced or not checked.
Compounds:
- 10methyl stearyoyl-ACP (MNXM3431; biggM:mstrACP)
- sn-glycerol 3-phosphate (MNXM66; chebi:57597), C3H7O6P, charge -2, SMILES O=P([O-])([O-])OC[C@H](O)CO
- ACP (MNXM740696; seedM:cpd11493)
- 1-Acyl-sn-glycerol 3-phosphate (branched C19:0) (MNXM91355; biggM:1msg3p)

The same reaction in each source database:
- ModelSEED: 2 H+ + Glycerol-3-phosphate + 10methyl stearyoyl-ACP = ACP + 1-Acyl-sn-glycerol 3-phosphate (branched C19:0)

Names: glycerol-3-phosphate acyltransferase (C19:0); G3PAT190

Source identifiers: ModelSEED rxn10645
MetaNetX MNXR153688
